Nitrogen Mustard Compounds
Homo sapiens, Comparative Toxicogenomics Database, MeSH D009588

Nitrogen Mustard Compounds results in decreased expression of mRNA:
- BRCA1, BRCA2 (PMID 10344722)
- ERBB2 (PMID 16417271)
- MGMT (PMID 27342729)

Nitrogen Mustard Compounds results in increased expression of mRNA:
- BRCA2, FANCD2, H2AX, SPRTN (PMID 27342729)

Nitrogen Mustard Compounds results in increased expression of protein:
- FANCD2, H2AX, SPRTN (PMID 27342729)
- NFE2L2 (PMID 17204746)

Nitrogen Mustard Compounds results in increased phosphorylation of protein:
- RPS6KA2, TP53 (PMID 17204746)

Nitrogen Mustard Compounds results in decreased expression of protein:
- AHR (PMID 17204746)

Nitrogen Mustard Compounds results in increased alkylation of protein:
- ALB (PMID 18269793)

Nitrogen Mustard Compounds results in increased degradation of protein:
- NFKBIA (PMID 17204746)

Interactions in context:
- caffeic acid phenethyl ester promotes the reaction [Nitrogen Mustard Compounds results in decreased expression of AHR protein] (PMID 17204746)
- Cycloheximide inhibits the reaction [Nitrogen Mustard Compounds results in decreased expression of BRCA1 mRNA] (PMID 10344722)
- Cycloheximide inhibits the reaction [Nitrogen Mustard Compounds results in decreased expression of BRCA2 mRNA] (PMID 10344722)
- DHFR protein polymorphism results in decreased susceptibility to Nitrogen Mustard Compounds (PMID 12872145)
- MGMT protein affects the reaction [Nitrogen Mustard Compounds results in increased expression of H2AX protein] (PMID 27342729)
- Nitrogen Mustard Compounds results in decreased expression of and results in increased phosphorylation of H2AX protein (PMID 27342729)
- IGF1R protein affects the susceptibility to Nitrogen Mustard Compounds (PMID 15499378)
- MGMT protein affects the reaction [Nitrogen Mustard Compounds results in increased expression of SPRTN protein] (PMID 27342729)
- caffeic acid phenethyl ester promotes the reaction [Nitrogen Mustard Compounds results in increased expression of NFE2L2 protein] (PMID 17204746)
- caffeic acid phenethyl ester inhibits the reaction [Nitrogen Mustard Compounds results in increased phosphorylation of RPS6KA2 protein] (PMID 17204746)
- caffeic acid phenethyl ester inhibits the reaction [Nitrogen Mustard Compounds results in increased phosphorylation of TP53 protein] (PMID 17204746)
- XRCC5 protein affects the susceptibility to Nitrogen Mustard Compounds (PMID 10717383)
